Organism: Homo sapiens

Complexes listed under this subunit:
Cytochrome bc1-complex (EC 1.10.2.2), mitochondrial: CYC1, [this subunit] [Compleat; PMID 12794875]

Subunit: UQCR10